ITFG2 (integrin alpha FG-GAP repeat containing 2)
Signalling relations curated in SPIKE. Organism: Homo sapiens.

- Interacts with: KPTN (IP) [PMID 17353931]; TNK2 (Y2H) [PMID 17145710]